Pathway: CTP biosynthesis via de novo pathway
Organism: Caldicellulosiruptor saccharolyticus (strain ATCC 43494 / DSM 8903 / Tp8T 6331)

Class: Pyrimidine metabolism

Sub-pathway: UDP from UMP (UMPK route)
Step 1 of 1: Uridylate kinase, gene pyrH (Csac_2357), UniProt A4XM00, EC 2.7.4.22
  UMP + ATP = UDP + ADP [RHEA:24400]
  Regulation: Allosterically activated by GTP. Inhibited by UTP.
  Location: Cytoplasm
  Evidence for the pathway: by sequence model
